Developmental Pathway and Interconnectivity of Immunotherapy and Nanotechnology:
Nanotechnology Synergised Immunoengineering for Cancer. Deepak S. Chauhan, et al. Eur J Pharm Biopharm. ;163:72-101. PMC8170847, F2

The top 3 spikes show the current advancements, while the bottom spikes show the advantages and disadvantages of nano-immunotherapy and convention immunotherapy, respectively. Integration of nanotechnology, material science, and nano-immunoimaging towards reinforcing cancer immunotherapy. The area of pie sector represents the percentage of current development. Abbreviation: checkpoint inhibitor (CI), cytokines (CK), drug delivery (DD), localized therapy (LT), microenvironment tunning (MT), cancer vaccines (CV), microenivornment modulation (MM), combination therapy (CT), controlled release (CR), implantable and injectable biomaterials (I&I Biomaterials).

Candidate Homo sapiens genes, from OCR of the figure and alias matching: NPS, TAM, APCS
